Organism: Escherichia coli K-12 MG1655
EC: 1.1.1.57
General function: Involved in oxidation-reduction process
Specific function: D-mannonate + NAD(+) = D-fructuronate + NADH

Pathways:
hexuronide and hexuronate degradation (PW000834); Metabolic pathways (eco01100); Pentose and glucuronate interconversions (ec00040)

Reactions:
D-Mannonate + NAD => D-Fructuronate + NADH (PMID 22102590)

Metabolites:
D-altronate; D-Fructuronate; D-Mannonate; Hydrogen ion; NAD; NADH

Gene Ontology:
Function: binding; catalytic activity; coenzyme binding; cofactor binding; oxidoreductase activity
Process: metabolic process; oxidation reduction

References:
PMID 9278503, PMID 7610040, PMID 16738553

Protein: D-mannonate oxidoreductase (uxuB, b4323, UniProt P39160); also called Fructuronate reductase